MNXR194978: isocitrate dehydrogenase (NADP(+))

Reaction: D-Isocitrate + 3-Acetylpyridine adenine dinucleotide phosphate = 2-oxoglutarate + CO2 + Reduced 3-acetylpyridine adenine dinucleotide phosphate
Not balanced or not checked.
Compounds:
- D-Isocitrate (MNXM1100078; sabiorkM:30734)
- 3-Acetylpyridine adenine dinucleotide phosphate (MNXM166121; sabiorkM:20794), C22H30N6O17P3, charge 1, SMILES CC(=O)C1=C[N+]([C@@H]2O[C@@H](COP(=O)(O)OP(=O)(O)OC[C@@H]3O[C@@H](N4C=NC5=C(N)N=CN=C54)[C@H](OP(=O)(O)O)[C@@H]3O)[C@@H](O)[C@H]2O)=CC=C1
- 2-oxoglutarate (MNXM1368744; chebi:16810), C5H4O5, charge -2, SMILES O=C([O-])CCC(=O)C(=O)[O-]
- CO2 (MNXM13; chebi:16526), CO2, charge 0, SMILES O=C=O
- Reduced 3-acetylpyridine adenine dinucleotide phosphate (MNXM168984; sabiorkM:28723)
EC numbers: 1.1.1.42 (isocitrate dehydrogenase (NADP(+)))

The same reaction in each source database:
- SABIO-RK 15553: 3-Acetylpyridine adenine dinucleotide phosphate + D-Isocitrate = H+ + CO2 + 2-Oxoglutarate + Reduced 3-acetylpyridine adenine dinucleotide phosphate
